Possible Homo sapiens genes, matched automatically to the figure's text: CASK, LRR1, CUL2, MCM3, MCM5, MCM4, MCM6, MCM2, MCM7, CDC45, NPLOC4, EIF4G2, PSMD2, VCP, CFDP1, GEMIN4, UFD1, TRAIP, OFD1

Caption: ADuring DNA replication termination, CUL2LRR1 promotes ubiquitylation of CMG‐MCM7, leading to disassembly by p97‐UFD1‐NPL4.BIn cells that lack CUL2LRR1 activity, the CMG replisome remains on chromatin after DNA replication termination. Upon entry into mitosis, the TRAIP ubiquitin ligase activates a second pathway of CMG disassembly, dependent upon p97.CPrevious work showed that TRAIP is required in human cells to process sites of incomplete DNA replication during mitosis, by a process of Mitotic DNA Synthesis or “MiDAS” (Sonneville et al, ). It is likely that the first step in this pathway is TRAIP‐dependent CMG disassembly upon entry into mitosis.
Paper: CUL2LRR1, TRAIP and p97 control CMG helicase disassembly in the mammalian cell cycle. Fabrizio Villa, et al. EMBO Rep. 2021 Mar 3;22(3):e52164. PMC7926238, EV5
Pathway figure: Models for disassembly of the metazoan replisome. The figure summarises data from this manuscript together with previous studies with early embryos of Caenorhabditis elegans and extracts of Xenopus laevis eggs
